MNXR190551: Trans-2-enoyl-CoA reductase (NADPH) (C12:0)

Reaction: dodecanoyl-CoA + NADP(+) = (2E)-dodecenoyl-CoA + H(+) + NADPH
Mass and charge balanced.
Compounds:
- dodecanoyl-CoA (MNXM1092909; chebi:57375), C33H54N7O17P3S, charge -4, SMILES CCCCCCCCCCCC(=O)SCCNC(=O)CCNC(=O)[C@H](O)C(C)(C)COP(=O)([O-])OP(=O)([O-])OC[C@H]1O[C@@H](N2C=NC3=C2N=CN=C3N)[C@H](O)[C@@H]1OP(=O)([O-])[O-]
- NADP(+) (MNXM5; chebi:58349), C21H25N7O17P3, charge -3, SMILES NC(=O)C1=CC=C[N+]([C@@H]2O[C@H](COP(=O)([O-])OP(=O)([O-])OC[C@H]3O[C@@H](N4C=NC5=C4N=CN=C5N)[C@H](OP(=O)([O-])[O-])[C@@H]3O)[C@@H](O)[C@H]2O)=C1
- (2E)-dodecenoyl-CoA (MNXM1104661; chebi:57330), C33H52N7O17P3S, charge -4, SMILES CCCCCCCCC/C=C/C(=O)SCCNC(=O)CCNC(=O)[C@H](O)C(C)(C)COP(=O)([O-])OP(=O)([O-])OC[C@H]1O[C@@H](N2C=NC3=C2N=CN=C3N)[C@H](O)[C@@H]1OP(=O)([O-])[O-]
- H(+) (MNXM1; mnx:PROTON), H, charge 1, SMILES [H+]
- NADPH (MNXM738702; chebi:57783), C21H26N7O17P3, charge -4, SMILES NC(=O)C1=CN([C@@H]2O[C@H](COP(=O)([O-])OP(=O)([O-])OC[C@H]3O[C@@H](N4C=NC5=C4N=CN=C5N)[C@H](OP(=O)([O-])[O-])[C@@H]3O)[C@@H](O)[C@H]2O)C=CC1
EC numbers: 1.3.1.104 (enoyl-[acyl-carrier-protein] reductase); 1.3.1.38 (trans-2-enoyl-CoA reductase (NADPH)); 1.3.1.8 (acyl-CoA dehydrogenase (NADP(+)))

The same reaction in each source database:
- BiGG ACOAR5m (Trans-2-enoyl-CoA reductase (NADPH) (C12:0)): Nicotinamide adenine dinucleotide phosphate + Dodecanoyl-CoA (n-C12:0CoA) = H+ + Nicotinamide adenine dinucleotide phosphate - reduced + Trans-Dodec-2-enoyl-CoA
- KEGG R03856 (trans-dodec-2-enoyl-CoA reductase): Lauroyl-CoA + NADP+ <=> 2-trans-Dodecenoyl-CoA + NADPH + H+
- Rhea 44964: (2E)-dodecenoyl-CoA + NADPH + H(+) = dodecanoyl-CoA + NADP(+)
- SABIO-RK 3606: NADP+ + Lauroyl-CoA = H+ + NADPH + 2-trans-Dodecenoyl-CoA
- ModelSEED rxn02719 (trans-Dodec-2-enoyl-CoA reductase; NADPH-dependent trans-2-enoyl-CoA reductase; R03856; acyl-CoA:NADP+ trans-2-oxidoreductase; reductase, trans-enoyl coenzyme A; trans-2-enoyl-CoA reductase (NADPH); trans-2-enoyl-CoA reductase (NADPH2)): NADP + Lauroyl-CoA = NADPH + H+ + (2E)-Dodecenoyl-CoA
- ModelSEED rxn31837 (trans-Dodec-2-enoyl-CoA reductase; NADPH-dependent trans-2-enoyl-CoA reductase; acyl-CoA:NADP+ trans-2-oxidoreductase; reductase, trans-enoyl coenzyme A; rxn777_p; trans-2-enoyl-CoA reductase (NADPH); trans-2-enoyl-CoA reductase (NADPH2)): NADPH + H+ + (2E)-Dodecenoyl-CoA = NADP + Lauroyl-CoA
- ModelSEED rxn31841 (trans-Dodec-2-enoyl-CoA reductase; NADPH-dependent trans-2-enoyl-CoA reductase; acyl-CoA:NADP+ trans-2-oxidoreductase; reductase, trans-enoyl coenzyme A; rxn777_m; trans-2-enoyl-CoA reductase (NADPH); trans-2-enoyl-CoA reductase (NADPH2)): NADPH + H+ + (2E)-Dodecenoyl-CoA = NADP + Lauroyl-CoA
- ModelSEED rxn38808 (TRANSENOYLCOARED-RXN.e.maizeexp.CPD-7222_LAUROYLCOA-CPD; NADPH-dependent trans-2-enoyl-CoA reductase; acyl-CoA:NADP+ trans-2-oxidoreductase; reductase, trans-enoyl coenzyme A; trans-2-enoyl-CoA reductase (NADPH); trans-2-enoyl-CoA reductase (NADPH2); trans-Dodec-2-enoyl-CoA reductase): NADP + Lauroyl-CoA = NADPH + H+ + (2E)-Dodecenoyl-CoA
- ModelSEED rxn38811 (TRANSENOYLCOARED-RXN.n.maizeexp.CPD-7222_LAUROYLCOA-CPD; NADPH-dependent trans-2-enoyl-CoA reductase; acyl-CoA:NADP+ trans-2-oxidoreductase; reductase, trans-enoyl coenzyme A; trans-2-enoyl-CoA reductase (NADPH); trans-2-enoyl-CoA reductase (NADPH2); trans-Dodec-2-enoyl-CoA reductase): NADP + Lauroyl-CoA = NADPH + H+ + (2E)-Dodecenoyl-CoA
- VMH r0638: Nicotinamide adenine dinucleotide phosphate + Dodecanoyl-CoA (n-C12:0CoA) => h + Nicotinamide adenine dinucleotide phosphate - reduced + trans-Dodec-2-enoyl-CoA
